KEGG pathway map for MAPK signaling for flowering Chinese cabbage libraries
Identification of conserved and novel miRNAs responsive to heat stress in flowering Chinese cabbage using high-throughput sequencing. Waqas Ahmed, et al. Sci Rep. 2019;9:14922. PMC6797766, F8

KEGG pathway map for MAPK signaling for flowering Chinese cabbage libraries. The KEGG pathway analysis also identified miRNA-regulated pathways from the predicted genes targeted.

Possible Homo sapiens genes, matched automatically to the figure's text: CCR1, TES
